SH2D1B (Homo sapiens): relations recorded in Comparative Toxicogenomics Database
This database curates links between chemicals and genes. Its gene-to-gene pairs are inferred by rule, often only because both genes are linked to the same chemical, so the cited papers may not show a direct effect.

SH2D1B is affected by 17beta-estradiol [PMID 20660070]; Arsenic [PMID 18414638]; CGP 52608 [PMID 28238834]; aflatoxin B1 [PMID 27153756]; benzo[a]pyrene [PMID 27901495]; butanal [PMID 26079696]; nickel atom [PMID 23195993]; progesterone [PMID 20660070]; zoledronic acid [PMID 24714768].
SH2D1B is in a complex with RORA.